NHLRC1
Type: protein
Organism: Homo sapiens
Identifier: Q6VVB1
Protein name: E3 ubiquitin-protein ligase NHLRC1

Targets:
NHLRC1 destabilizes DVL2 by polyubiquitination. PMID 22223637
NHLRC1 destabilizes EPM2A by polyubiquitination. PMID 15930137
NHLRC1 up-regulates the activity of SLC1A2 by ubiquitination. PMID 33368637
NHLRC1 destabilizes AGL by ubiquitination. PMID 17908927
NHLRC1 destabilizes PPP1R3B by ubiquitination. PMID 18029386
NHLRC1 destabilizes PPP1R3C by ubiquitination. PMID 19171932, PMID 18029386